A mathematical model

Component R
  values: R = 0.00077 picomolar
  d(R)/dtime = DR * pi_C - DB / pi_C * R
Component B
  values: B = 0.00073 picomolar
  d(B)/dtime = DB / pi_C * R - kB * B
Component C
  values: C = 0.00091 picomolar
  d(C)/dtime = DC * pi_L - DA * pi_C * C + f
  f = {0.0001 if time > 20 and time <= 80; otherwise 0}
Component pi_L
  values: k1 = 0.01 second order rate constant, k2 = 10 first order rate constant, k3 = 0.00058 second order rate constant, k4 = 0.017 first order rate constant, K = 10 picomolar, ko = 0.35 first order rate constant, Io = 0 flux, IL = 0 flux, rL = 1000 flux, KOP = 200000 picomole day picomole cells, KLP = 3e+06 picomole picomole cells
  pi_L = k3 / k4 * KLP / 1 * pi_P * B / (1 + k3 * K / k4 + k1 / (k2 * ko) * (KOP / 1 / pi_P * R + Io)) * (1 + IL / rL)
Component model_parameters
  values: DA = 0.7 first order rate constant, DC = 0.0021 flux, DR = 0.0007 flux, kB = 0.189 first order rate constant, f0 = 0.05, dB = 0.7 first order rate constant, IP = 0 flux, kP = 86 first order rate constant, C_s = 0.005 picomolar, SP = 250 flux, k5 = 0.02 second order rate constant, k6 = 3 first order rate constant
  DB = f0 * dB
  pi_C = (C + f0 * C_s) / (C + C_s)
  pi_P = (P + P_0) / (P + P_s)
  P = IP / kP
  P_0 = SP / kP
  P_s = k6 / k5

This is Modeling the interactions between osteoblast and osteoclast activities in bone remodeling (CellML model, repository ModelEngineering/ExplorerSB).

Publication: PMID 15234198

This CellML model represents an extension of the core model such that responding osteoclasts are being added at a constant rate from day 20 to day 80. The model runs in both OpenCell and COR to recreate the published results. The units are consistent throughout.
ABSTRACT: We propose a mathematical model explaining the interactions between osteoblasts and osteoclasts, two cell types specialized in the maintenance of the bone integrity. Bone is a dynamic, living tissue whose structure and shape continuously evolves during life. It has the ability to change architecture by removal of old bone and replacement with newly formed bone in a localized process called remodeling. The model described here is based on the idea that the relative proportions of immature and mature osteoblasts control the degree of osteoclastic activity. In addition, osteoclasts control osteoblasts differentially depending on their stage of differentiation. Despite the tremendous complexity of the bone regulatory system and its fragmentary understanding, we obtain surprisingly good correlations between the model simulations and the experimental observations extracted from the literature. The model results corroborate all behaviors of the bone remodeling system that we have simulated, including the tight coupling between osteoblasts and osteoclasts, the catabolic effect induced by continuous administration of PTH, the catabolic action of RANKL, as well as its reversal by soluble antagonist OPG. The model is also able to simulate metabolic bone diseases such as estrogen deficiency, vitamin D deficiency, senescence and glucocorticoid excess. Conversely, possible routes for therapeutic interventions are tested and evaluated. Our model confirms that anti-resorptive therapies are unable to partially restore bone loss, whereas bone formation therapies yield better results. The model enables us to determine and evaluate potential therapies based on their efficacy. In particular, the model predicts that combinations of anti-resorptive and anabolic therapies provide significant benefits compared with monotherapy, especially for certain type of skeletal disease. Finally, the model clearly indicates that increasing the size of the pool of preosteoblasts is an essential ingredient for the therapeutic manipulation of bone formation. This model was conceived as the first step in a bone turnover modeling platform. These initial modeling results are extremely encouraging and lead us to proceed with additional explorations into bone turnover and skeletal remodeling.
The original paper reference is cited below:
Modeling the interactions between osteoblast and osteoclast activities in bone remodeling, Vincent Lemaire, Frank L. Tobin, Larry D. Greller, Carolyn R. Cho, and Larry J. Suva, 2004, Journal of Theoretical Biology, 229, 293-309. PubMed ID: 15234198